Left side:
- glycyl-[protein]: GENERIC:15993; reactive part glycine residue (CHEBI:29947)
- reduced [flavodoxin]: GENERIC:10622; reactive part FMNH2 (CHEBI:57618)
- S-adenosyl-L-methionine [S-adenosyl-L-methionine zwitterion]: CHEBI:59789; formula C15H23N6O5S, charge 1; SMILES C[S+](CC[C@H]([NH3+])C(=O)[O-])C[C@H]1O[C@@H](n2cnc3c(N)ncnc32)[C@H](O)[C@@H]1O
Right side:
- glycin-2-yl radical-[protein]: GENERIC:15994; reactive part glycin-2-yl radical residue (CHEBI:32722)
- semiquinone [flavodoxin]: GENERIC:14480; reactive part FMNH(.) (CHEBI:140311)
- 5'-deoxyadenosine: CHEBI:17319; formula C10H13N5O3, charge 0; SMILES C[C@H]1O[C@@H](n2cnc3c(N)ncnc32)[C@H](O)[C@@H]1O
- L-methionine [L-methionine zwitterion]: CHEBI:57844; formula C5H11NO2S, charge 0; SMILES CSCC[C@H]([NH3+])C(=O)[O-]
- H(+) [hydron]: CHEBI:15378; formula H, charge 1; SMILES [H+]
Reaction SMILES (left to right): *NCC(*)=O.CC1=C(C)C=C2C(=C1)NC1=C(NC(=O)NC1=O)N2C[C@H](O)[C@H](O)[C@H](O)COP(=O)([O-])[O-].C[S+](CC[C@H]([NH3+])C(=O)[O-])C[C@H]1O[C@@H](N2C=NC3=C2N=CN=C3N)[C@H](O)[C@@H]1O>>*N[C]([H])C(*)=O.CC1=C(C)C=C2C(=C1)[N]C1=C(NC(=O)NC1=O)N2C[C@H](O)[C@H](O)[C@H](O)COP(=O)([O-])[O-].C[C@H]1O[C@@H](N2C=NC3=C(N)N=CN=C32)[C@H](O)[C@@H]1O.CSCC[C@H]([NH3+])C(=O)[O-].[H+]
Status: approved, chemically balanced.

Enzymes curated in Swiss-Prot (28 proteins, 21 organisms):
- Escherichia coli (strain K12): nrdG, Anaerobic ribonucleoside-triphosphate reductase-activating protein (P0A9N8; experimental; PMID:9305874); yjjW, Putative glycyl-radical enzyme activating enzyme YjjW (P39409; by similarity)
- Bilophila wadsworthia (strain 3_1_6): islB, Isethionate sulfite-lyase activating enzyme (E5Y377; physiological direction left-to-right; curator inference; PMID:30718429); hpsH, (2S)-3-sulfopropanediol sulfolyase activating enzyme (E5Y7I3; physiological direction left-to-right; curator inference; PMID:32571930)
- Clostridioides difficile (Peptoclostridium difficile): pflE, Trans-4-hydroxy-L-proline dehydratase activating enzyme (A0A069AMK2; curator inference; PMID:28183913); hpdA, 4-hydroxyphenylacetate decarboxylase activating enzyme (Q84F14; curator inference; PMID:15153112, PMID:16878993)
- Clostridioides difficile (strain 630) (Peptoclostridium difficile): hpdA, 4-hydroxyphenylacetate decarboxylase activating enzyme (Q18CP3; by similarity)
- Clostridioides difficile (strain CD196) (Peptoclostridium difficile): hpdA, 4-hydroxyphenylacetate decarboxylase activating enzyme (C9XIS7; by similarity)
- Clostridioides difficile (strain R20291) (Peptoclostridium difficile): hpdA, 4-hydroxyphenylacetate decarboxylase activating enzyme (C9YHW3; by similarity)
- Clostridium scatologenes: csdA, 4-hydroxyphenylacetate decarboxylase activating enzyme (Q38HX2; curator inference; PMID:16878993)
- Desulfovibrio desulfuricans (strain ATCC 27774 / DSM 6949 / MB): islB, Isethionate sulfite-lyase activating enzyme (B8J0R0; physiological direction left-to-right; curator inference; PMID:30718429)
- Enterobacteria phage T4 (Bacteriophage T4): NRDG, Anaerobic ribonucleoside-triphosphate reductase-activating protein (P07075; by similarity)
- Escherichia coli O157:H7: nrdG, Anaerobic ribonucleoside-triphosphate reductase-activating protein (P0A9N9; by similarity)
- Haemophilus influenzae (strain ATCC 51907 / DSM 11121 / KW20 / Rd): HI_0520, Putative glycyl-radical enzyme activating enzyme HI_0520 (P44743; by similarity); nrdG, Anaerobic ribonucleoside-triphosphate reductase-activating protein (P45080; by similarity)
- Klebsiella oxytoca: hpfH, (2S)-3-sulfopropanediol dehydratase activating enzyme (A0A318FEA4; physiological direction left-to-right; curator inference; PMID:32571930)
- Methanocaldococcus jannaschii (strain ATCC 43067 / DSM 2661 / JAL-1 / JCM 10045 / NBRC 100440) (Methanococcus jannaschii): MJ1227, Putative glycyl-radical enzyme activating enzyme MJ1227 (Q58624; by similarity); MJ1632, Putative glycyl-radical enzyme activating enzyme MJ1632 (Q59026; by similarity); MJ0021, Putative glycyl-radical enzyme activating enzyme MJ0021 (Q60332; by similarity)
- Nitratidesulfovibrio vulgaris (strain ATCC 29579 / DSM 644 / CCUG 34227 / NCIMB 8303 / VKM B-1760 / Hildenborough) (Desulfovibrio vulgaris): iseH, Isethionate sulfite-lyase activating enzyme (Q727N0; physiological direction left-to-right; curator inference; PMID:30962433)
- Oleidesulfovibrio alaskensis (strain ATCC BAA-1058 / DSM 17464 / G20) (Desulfovibrio alaskensis): cutD, Choline trimethylamine-lyase activating enzyme (Q30W71; curator inference; PMID:23151509); islB, Isethionate sulfite-lyase activating enzyme (Q312S3; physiological direction left-to-right; curator inference; PMID:30718429)
- Pasteurella multocida (strain Pm70): nrdG, Anaerobic ribonucleoside-triphosphate reductase-activating protein (Q9CM94; by similarity)
- Salmonella typhi: nrdG, Anaerobic ribonucleoside-triphosphate reductase-activating protein (Q8Z138; by similarity)
- Salmonella typhimurium (strain LT2 / SGSC1412 / ATCC 700720): nrdG, Anaerobic ribonucleoside-triphosphate reductase-activating protein (Q9L645; by similarity)
- Thauera aromatica: bssD, Benzylsuccinate synthase activating enzyme (O87941; curator inference; PMID:9632263)
- Tractidigestivibacter scatoligenes (Olsenella scatoligenes): AUL39_03430, Indoleacetate decarboxylase activating enzyme (A0A124EH39; curator inference; PMID:30310076)
- Vibrio cholerae serotype O1 (strain ATCC 39315 / El Tor Inaba N16961): nrdG, Anaerobic ribonucleoside-triphosphate reductase-activating protein (Q9KM76; by similarity)

These participants make up RHEA:61976: glycyl-[protein] + reduced [flavodoxin] + S-adenosyl-L-methionine = glycin-2-yl radical-[protein] + semiquinone [flavodoxin] + 5'-deoxyadenosine + L-methionine + H(+)
Gene Ontology function: GO:0043364 glycyl-radical enzyme activating activity
General form of 1 reaction(s):
- glycyl-[formate C-acetyltransferase] + reduced [flavodoxin] + S-adenosyl-L-methionine = glycin-2-yl radical-[formate C-acetyltransferase] + semiquinone [flavodoxin] + 5'-deoxyadenosine + L-methionine + H(+) (RHEA:19225)
